Schematic diagram showing the signalling pathway activated by AGE treatment in cardiomyocytes
Advanced glycation end products reduce the calcium transient in cardiomyocytes by increasing production of reactive oxygen species and nitric oxide. Zeinab Hegab, et al. FEBS Open Bio. 2017 Nov;7(11):1672-1685. PMC5666397, F8

Schematic diagram showing the signalling pathway activated by AGE treatment in cardiomyocytes. RAGE activation by AGE leads to the elevation of ROS and NO via activation of NADPH oxidase and the p38 kinase/NFκB pathway. Elevated ROS and NO may interfere with the functions of calcium‐handling proteins, likely in part due to S‐nitrosylation.
